# Glycine regulon

Organism: Vibrio fischeri ES114
Source: RegPrecise 3
Regulator type: RNA regulatory element
Size: 1 genes in 1 operons
Method: comparative genomics reconstruction; positions are relative to the first gene's start codon

Regulated operons:
Operon glyP
  Element: TGAAGACTGCAGGAG... at -312 (score 32.7); TCTGGAGAGAGCCGT... at -194 (score 62.7)
  glyP (VF_1454): Sodium/glycine symporter GlyP

Biological process: Glycine metabolism
Effector: Glycine
Regulator family: RF00504
Regulog: Glycine - Vibrionales
